1-Methylnaphthalene degradation pathway (EAWAG Biocatalysis/Biodegradation Database)

This pathway shows the aerobic degradation of 1-Methylnaphthalene by Pseudomonas putida CSV86. 1-Methylnaphthalene is a bicyclic aromatic hydrocarbon which is found in crude oil and other petroleum products and appears in the environment as a pollutant. The degradation of polycyclic aromatic hydrocarbons (PAHs) like 1-Methylnaphthalene is of great interest because many of these PAHs are known human carcinogens.
A soil isolate, Pseudomonas putida CSV86 is able to grow using 1-and 2-Methylnaphthalene as the sole sources of carbon and energy (Mahajan et al., 1994). The organism degrades 1-methylnaphthalene by two pathways: In the first, an aromatic ring hydroxylation pathway, the unsubstituted ring of methylnaphthalene is doubly hydroxylated yielding cis-1,2-dihydroxy-1,2-dihydro-8-methylnaphthalene, which is further oxidized to methyl salicylate and methyl catechol and enters into TCA cycle. In the second, a detoxification pathway, the methyl group is hydroxylated to form 1-hydroxymethylnaphthalene which is further oxidized to 1-naphthoic acid and excreted into the medium as a dead end product as organism P. putida CSV86 failed to grow on 1-naphthoic acid as a sole source of carbon and energy (Mahajan et al., 1994). Other organisms able to degrade 1-Methylnaphthalene include Marinobacter sp. NCE312, Neptunomonas naphthovorans, and the fungus Cunninghamella elegans.
Naphthalene dioxygenase, an enzyme in this pathway, is used in a biotechnological process to synthesize the blue jean dye indigo. This versatile enzyme has many other catalytic abilities, which are documented in a table of the Reactions of Naphthalene 1,2-dioxygenase.
The following is a text-format 1-Methylnaphthalene degradation pathway map. Organisms which can initiate the pathway are given, but other organisms may also carry out later steps. Follow the links to find out abut the compounds and reactions.
Organisms known to start this pathway: Pseudomonas putida CSV86.

Reactions in order from the starting compound:
1. naphthalene 1,2-dioxygenase (EC 1.14.12.12): 1-Methylnaphthalene + NADH + O2 + H+ => cis-1,2-Dihydroxy-1,2-dihydro-8-methylnaphthalene + NAD+; rule bt0367: vic-unsubstituted Aromatic to vic-Dihydrodihydroxyaromatic; reference: Mahajan MC, Phale PS, Vaidyanathan CS. Arch Microbiol (1994) 161(5): 425-33.
2. 1-methylnaphthalene hydroxylase (EC 1.14.13.-): 1-Methylnaphthalene + NADH + H+ + O2 => 1-Hydroxymethylnaphthalene + NAD+ + H2O; rule bt0036: aromatic Methyl to primary Alcohol; reference: Mahajan MC, Phale PS, Vaidyanathan CS. Arch Microbiol (1994) 161(5): 425-33.
3. 1,2-dihydroxy-1,2-dihydronaphthalene dehydrogenase (EC 1.3.1.29): cis-1,2-Dihydroxy-1,2-dihydro-8-methylnaphthalene + NAD+ => 1,2-Dihydroxy-8-methylnaphthalene + NADH + H+; rule bt0255: vic-Dihydrodihydroxyaromatic to vic-Dihydroxyaromatic; reference: Mahajan MC, Phale PS, Vaidyanathan CS. Arch Microbiol (1994) 161(5): 425-33.
4. alcohol dehydrogenase (EC 1.1.1.1): 1-Hydroxymethylnaphthalene + NAD+ => 1-Naphthaldehyde + NADH + H+; rule bt0001: primary Alcohol to Aldehyde; reference: Mahajan MC, Phale PS, Vaidyanathan CS. Arch Microbiol (1994) 161(5): 425-33.
5. 1,2-dihydroxy-8-methylnaphthalene dioxygenase (EC 1.13.-.-): 1,2-Dihydroxy-8-methylnaphthalene + O2 => 2-Hydroxy-8-methylchromene-2-carboxylate + H+; reference: Mahajan MC, Phale PS, Vaidyanathan CS. Arch Microbiol (1994) 161(5): 425-33.
6. 1-naphthaldehyde dehydrogenase (EC 1.2.1.-): 1-Naphthaldehyde + NAD+ + H2O => 1-Naphthoic acid + NADH + H+; rule bt0003: Aldehyde to Carboxylate; reference: Mahajan MC, Phale PS, Vaidyanathan CS. Arch Microbiol (1994) 161(5): 425-33.
7. 2-hydroxy-8-methylchromene-2-carboxylate isomerase (EC 5.3.99.-): 2-Hydroxy-8-methylchromene-2-carboxylate => 2-Hydroxy-3-methylbenzalpyruvate; reference: Mahajan MC, Phale PS, Vaidyanathan CS. Arch Microbiol (1994) 161(5): 425-33.
8. 2-hydroxy-3-methylbenzalpyruvate hydratase-aldolase (EC 4.1.2.-): 2-Hydroxy-3-methylbenzalpyruvate + H2O => Pyruvate + 3-Methylsalicylaldehyde; reference: Mahajan MC, Phale PS, Vaidyanathan CS. Arch Microbiol (1994) 161(5): 425-33.
9. 3-methylsalicylaldehyde dehydrogenase (EC 1.2.1.-): 3-Methylsalicylaldehyde + NAD+ => 3-Methylsalicylate + NADH + H+; rule bt0003: Aldehyde to Carboxylate; reference: Mahajan MC, Phale PS, Vaidyanathan CS. Arch Microbiol (1994) 161(5): 425-33.
10. salicylate hydroxylase (EC 1.14.13.1): 3-Methylsalicylate + NADH + O2 + H+ => 3-Methylcatechol + NAD+ + H2O + CO2; rule bt0060: vic-Hydroxycarboxyaromatic to Catechol derivative; reference: Mahajan MC, Phale PS, Vaidyanathan CS. Arch Microbiol (1994) 161(5): 425-33.

Text map:
    1-Methylnaphthalene                                 1-Methylnaphthalene
 Pseudomonas putida CSV86
             |                                                   |
             |                                                   |
             | naphthalene                                       | 1-methylnaphthalene
             | 1,2-dioxygenase                                   | hydroxylase
             |                                                   |
             v                                                   v
     cis-1,2-Dihydroxy                              1-Hydroxymethylnaphthalene
        1,2-dihydro                                              |
    8-methylnaphthalene                                          |
             |                                                   |
             | 1,2-dihydroxy-1,2-                                | alcohol
             | dihydro-                                          | dehydrogenase
             | naphthalene                                       |
             | dehydrogenase                                     |
             |                                                   |
             v                                                   v
       1,2-Dihydroxy                                     1-Naphthaldehyde
    8-methylnaphthalene                                          |
             |                                                   |
             |                                                   |
             | 1,2-dihydroxy-                                    | 1-naphthaldehyde
             | 8-methylnaphthalene                               | dehydrogenase
             | dioxygenase                                       |
             |                                                   |
             v                                                   v
     2-Hydroxy-8-methyl-                                 1-Naphthoic acid
   chromene-2-carboxylate                                        |
             |                                                   |
             |                                                   |
             | 2-hydroxy-8-methyl-                               |
             | chromene-2-carboxylate                            |
             | isomerase                                         |
             |                                                   |
             |                                                   |
             v                                                   v
     2-Hydroxy-3-methyl                                        to the
       benzal pyruvate                                1-Naphthoic Acid Pathway
             |
             |
             | 2-hydroxy-3-methyl-
             | benzal pyruvate
             | hydratase-aldolase
             |
             v
   3-Methylsalicylaldehyde   +    Pyruvate
             |
             |
             | 3-methylsalicylaldehyde
             | dehydrogenase
             |
             |
             v
     3-Methylsalicylate
             |
             |
             | salicylate
             | hydroxylase
             |
             |
             v
      3-Methylcatechol      +    Carbon dioxide
             |
             |
             |
             |
             |
             |
             v
           to the
      Toluene Pathway